Pathway figure: In the presence of the Ter mutation in Dnd1, members of mTOR, Hippo and Bmp/Nodal pathways have altered expression, with some transcripts indicated as direct targets of DND1
Paper: The RNA-binding protein DND1 acts sequentially as a negative regulator of pluripotency and a positive regulator of epigenetic modifiers required for germ cell reprogramming. Victor A. Ruthig, et al. Development. 2019 Oct 1;146(19):dev175950. PMC6803376, Fig. 5
Text mining of the figure suggests these Homo sapiens genes: NODAL, MTOR, RICTOR, SMAD1, PTEN, AMOT, AKT3, TSC2, TSC1, SMAD4, RHEB, RPTOR, SGK1, YWHAG, CRIPTO

Caption: In the presence of the Ter mutation in Dnd1, members of mTOR, Hippo and Bmp/Nodal pathways have altered expression, with some transcripts indicated as direct targets of DND1. (A) Interactions for mTOR, Hippo and BMP/Nodal signaling pathways based primarily on KEGG analysis () with input from primary literature (; ; ; ; ; ; ). Genes in pathways showing altered expression are colored blue for depression and red for elevation (RNA-seq). Genes that map as transcript targets of DND1 based on RIP/RIPseq are boxed in green. (B-D) Graphs for representative genes in pathways. (B) Nodal, Cripto, Foxh1 and Gdf3 show strong upregulation, whereas Bmp4 is downregulated in the mutant transcriptome data. Gdf1 has a spike in upregulation after E12.5. (C) Genes in the Hippo pathway, including Yap1, Ywhag and Csnk1e, are targets of DND1 that are upregulated in mutants. (D) Genes mapping as DND1 targets in the mTor pathway, including Mtor and Akt3, are downregulated, while the target Rheb is strongly upregulated in mutants.
